Proposed role of Mms4–Mus81 in resolving stalled replication forks and meiotic recombination intermediates
Functional overlap between Sgs1–Top3 and the Mms4–Mus81 endonuclease. Vivek Kaliraman, et al. Genes Dev. 2001 Oct 15;15(20):2730-2740. PMC312806, F6

Proposed role of Mms4–Mus81 in resolving stalled replication forks and meiotic recombination intermediates. (A) Replication fork arrest. A replication fork that encounters DNA damage (in this case, on the leading strand template) arrests and can be resolved by one of two pathways. In the left pathway, Sgs1 and Top3 (dark gray ovals) remove the nascent DNA (gray) from the parental duplex by virtue of its helicase and decatenation activities. The fate of these strands is not shown and they may be degraded. The ssDNA template formed in this step nucleates stabilization and replication proteins (gray circles), while the DNA repair machinery (white circles) fixes the damage. Newly loaded replication proteins (data not shown) re-establish fork movement. In the pathway at right, Mms4–Mus81 cleaves the leading strand template from the stalled fork. Following repair of the damage, ssDNA gaps are filled in. The DSB is repaired by a form of homologous recombination off the sister chromatid, which is initiated by the 3′ end of the cleaved arm invading the sister duplex. Extension of the invading strand creates a D-loop, lagging strand synthesis, and establishment of a replication fork. (B) Meiotic DSBs that occur in regions of heterogeneity initiate homologous recombination by pairing with target sequences on the homologous chromosome. The nonhomologous 3′ end is a substrate for cleavage by Mms4–Mus81. This creates the appropriate 3′ terminus, which allows elongation by DNA polymerase and subsequent formation of HJs.
